Caption: (A) In ZAP-70 null cells, active Lck sequentially phosphorylates (whereas phosphatases denoted by “P” dephosphorylate) the N- and C- terminal tyrosines within individual ITAMs, generating singly phosphorylated and later doubly phosphorylated ITAMs. (B) In the ZAP-70–reconstituted cells or in ZAP-70AS cells, ZAP-70 weakly binds to the singly phosphorylated ITAMs and strongly binds to the doubly phosphorylated ITAMs. (C) Active Lck phosphorylates the SH2-linker tyrosine residues Y315 and Y319 of ZAP-70, generating open ZAP-70. The subsequent phosphorylation by Lck of Y493 generates active ZAP-70. Active and open forms of ZAP-70 are dephosphorylated by phosphatases (Pz). Active and open forms of ZAP-70 phosphorylate a negative regulatory site (Y192) in Lck. The phosphatases denoted by “PE” dephosphorylate Lck to return it to its active state. Active Lck further regulates ITAM phosphorylation through this negative feedback loop.
Paper: The catalytic activity of the kinase ZAP-70 mediates basal signaling and negative feedback of the T cell receptor pathway. Hanna Sjölin Goodfellow, et al. Sci Signal. ;8(377):ra49-ra49. PMC4445242, F4
Pathway figure: The catalytic activity of the kinase ZAP-70 mediates basal signaling and negative feedback of the T cell receptor pathway
